EC 6.1.1.5, isoleucine---tRNA ligase (SABIO-RK enzyme)
Other names: L-isoleucine:tRNAIle ligase (AMP-forming); isoleucyl-tRNA synthetase; isoleucyl-transfer ribonucleate synthetase; isoleucyl-transfer RNA synthetase; isoleucine-transfer RNA ligase; isoleucine-tRNA synthetase; isoleucine translase
Class: Ligases > Forming carbon-oxygen bonds > Ligases forming aminoacyl-tRNA and related compounds

Reactions measured:
- ATP + L-Isoleucine + tRNA(Ile) <-> Diphosphate + AMP + L-Isoleucyl-tRNA(Ile)
- ATP + Isoleucine <-> Diphosphate + Isoleucyl-AMP